Target family: Free fatty acid receptors
Class: G protein-coupled receptor

Members:
- FFA1 receptor: FFAR1 (free fatty acid receptor 1)
- FFA2 receptor: FFAR2 (free fatty acid receptor 2)
- FFA3 receptor: FFAR3 (free fatty acid receptor 3)
- FFA4 receptor: FFAR4 (free fatty acid receptor 4)
- GPR42: GPR42 (G protein-coupled receptor 42)